Transcription factor: HOXC6 (homeobox C6)
Species: Homo sapiens
Database: OmniPath curated transcription factor targets

Targets, with the resources that list them (3):
- MME (membrane metalloendopeptidase): CollecTRI, DoRothEA, ExTRI, TRRUST; PMID 15637592
- S100B (S100 calcium binding protein B): CollecTRI, ExTRI, GEREDB, SIGNOR; PMID 17488478
- IGFBP3 (insulin like growth factor binding protein 3): CollecTRI, DoRothEA, ExTRI, GEREDB, TRRUST; PMID 15637592, 18339881
